EC 2.4.1.288: galactofuranosylgalactofuranosylrhamnosyl-N-acetylglucosaminyl-diphospho-decaprenol beta-1,5/1,6-galactofuranosyltransferase (BRENDA) (part 2 of 2)
Reaction: 28 UDP-alpha-D-galactofuranose + beta-D-galactofuranosyl-(1->5)-beta-D-galactofuranosyl-(1->4)-alpha-L-rhamnopyranosyl-(1->3)-N-acetyl-alpha-D-glucosaminyl-diphospho-trans,octacis-decaprenol = 28 UDP + [beta-D-galactofuranosyl-(1->5)-beta-D-galactofuranosyl-(1->6)]14-beta-D-galactofuranosyl-(1->5)-beta-D-galactofuranosyl-(1->4)-alpha-L-rhamnopyranosyl-(1->3)-N-acetyl-alpha-D-glucosaminyl-diphospho-trans,octacis-decaprenol

Specific activity:
- 0.0008 µmol/min/mg (using UDP-5-deoxy-alpha-D-galactofuranose and beta-Galf-(1->6)-beta-Galf-(1->5)-beta-Galf-octyl as substrates, in 50 mM MOPS pH 7.6 with 20 mM MgCl2, 5 mM 2-mercaptoethanol, at 37°C); Mycobacterium tuberculosis [Poulin 2012]
- 0.004 µmol/min/mg (using UDP-2''-O-methyl-alpha-D-galactofuranose and beta-Galf-(1->5)-beta-Galf-(1->6)-beta-Galf-octyl as substrates, in 50 mM MOPS pH 7.6 with 20 mM MgCl2, 5 mM 2-mercaptoethanol, at 37°C); Mycobacterium tuberculosis [Poulin 2012]
- 0.006 µmol/min/mg (using UDP-5''-O-methyl-alpha-D-galactofuranose and beta-Galf-(1->5)-beta-Galf-(1->6)-beta-Galf-octyl as substrates, in 50 mM MOPS pH 7.6 with 20 mM MgCl2, 5 mM 2-mercaptoethanol, at 37°C); Mycobacterium tuberculosis [Poulin 2012]
- 0.007 µmol/min/mg (using UDP-6''-O-methyl-alpha-D-galactofuranose and beta-Galf-(1->5)-beta-Galf-(1->6)-beta-Galf-octyl as substrates, in 50 mM MOPS pH 7.6 with 20 mM MgCl2, 5 mM 2-mercaptoethanol, at 37°C); Mycobacterium tuberculosis [Poulin 2012]
- 0.01 µmol/min/mg (using UDP-3-deoxy-alpha-D-threo-hexofuranose and beta-Galf-(1->5)-beta-Galf-(1->6)-beta-Galf-octyl as substrates, in 50 mM MOPS pH 7.6 with 20 mM MgCl2, 5 mM 2-mercaptoethanol, at 37°C); Mycobacterium tuberculosis [Poulin 2012]
- 0.01 µmol/min/mg (using UDP-alpha-D-arabinofuranose and beta-Galf-(1->6)-beta-Galf-(1->5)-beta-Galf-octyl as substrates, in 50 mM MOPS pH 7.6 with 20 mM MgCl2, 5 mM 2-mercaptoethanol, at 37°C); Mycobacterium tuberculosis [Poulin 2012]
- 0.012 µmol/min/mg (using UDP-6-deoxy-alpha-D-galactofuranose and beta-Galf-(1->6)-beta-Galf-(1->5)-beta-Galf-octyl as substrates, in 50 mM MOPS pH 7.6 with 20 mM MgCl2, 5 mM 2-mercaptoethanol, at 37°C); Mycobacterium tuberculosis [Poulin 2012]
- 0.1 µmol/min/mg (using UDP-5-deoxy-alpha-D-galactofuranose and beta-Galf-(1->5)-beta-Galf-(1->6)-beta-Galf-octyl as substrates, in 50 mM MOPS pH 7.6 with 20 mM MgCl2, 5 mM 2-mercaptoethanol, at 37°C); Mycobacterium tuberculosis [Poulin 2012]
- 0.14 µmol/min/mg (using UDP-alpha-D-arabinofuranose and beta-Galf-(1->5)-beta-Galf-(1->6)-beta-Galf-octyl as substrates, in 50 mM MOPS pH 7.6 with 20 mM MgCl2, 5 mM 2-mercaptoethanol, at 37°C); Mycobacterium tuberculosis [Poulin 2012]
- 0.14 µmol/min/mg (using UDP-alpha-D-galactofuranose and beta-Galf-(1->6)-beta-Galf-(1->5)-beta-Galf-octyl as substrates, in 50 mM MOPS pH 7.6 with 20 mM MgCl2, 5 mM 2-mercaptoethanol, at 37°C); Mycobacterium tuberculosis [Poulin 2012]
- 0.35 µmol/min/mg (using dTDP-alpha-D-galactofuranose and beta-Galf-(1->5)-beta-Galf-(1->6)-beta-Galf-octyl as substrates, in 50 mM MOPS pH 7.6 with 20 mM MgCl2, 5 mM 2-mercaptoethanol, at 37°C); Mycobacterium tuberculosis [Poulin 2012]
- 0.9 µmol/min/mg (using UDP-6-deoxy-alpha-D-galactofuranose and beta-Galf-(1->5)-beta-Galf-(1->6)-beta-Galf-octyl as substrates, in 50 mM MOPS pH 7.6 with 20 mM MgCl2, 5 mM 2-mercaptoethanol, at 37°C); Mycobacterium tuberculosis [Poulin 2012]
- 1.6 µmol/min/mg (using UDP-alpha-D-galactofuranose and beta-Galf-(1->5)-beta-Galf-(1->6)-beta-Galf-octyl as substrates, in 50 mM MOPS pH 7.6 with 20 mM MgCl2, 5 mM 2-mercaptoethanol, at 37°C); Mycobacterium tuberculosis [Poulin 2012]

Function:
- metabolism (GlfT2 catalyzes the formation of mycobacterial galactan, mediating galactan polymerization using only one active site that manifests dual regioselectivity); Mycobacterium tuberculosis [May 2012]
- metabolism (the enzyme catalyzes the addition of the third and subsequent Galf residues, but not the first two, to the lipid template in galactan synthesis); Mycolicibacterium smegmatis [Belanova 2008]
- metabolism (the enzyme catalyzes the formation of both beta-5-linked and beta-6-linked galactofuranoses and is responsible for the synthesis of the bulk galactan portion of AG); Mycobacterium tuberculosis [Mikusova 2006]
- physiological function (GlfT2 is essential for mycobacterial cell wall biosynthesis); Mycobacterium tuberculosis [Wheatley 2012]
- physiological function (the enzyme mediates the cell wall galactan production through a sequence-specific polymerization); Mycobacterium tuberculosis [Brown 2012]

Variants:
- D256A (the mutant shows almost no activity even in the presence of Mn2+ or Mg2+); Mycobacterium tuberculosis [May 2012]
- D256E (the mutant shows almost no activity even in the presence of Mn2+ or Mg2+); Mycobacterium tuberculosis [May 2012]
- D258A (the mutant shows almost no activity in the presence of Mg2+, but wild type activity in the presence of Mn2+); Mycobacterium tuberculosis [May 2012]
- D258E (the mutant shows almost no activity in the presence of Mg2+, and about 10% activity in the presence of Mn2+ as compared to the wild type enzyme); Mycobacterium tuberculosis [May 2012]
- D371A (inactive); Mycobacterium tuberculosis [May 2012]
- D372A (inactive); Mycobacterium tuberculosis [May 2012]
- D372E (inactive); Mycobacterium tuberculosis [May 2012]
- D372S (the mutant shows no detectable activity); Mycobacterium tuberculosis [Wheatley 2012]
- E300S (the mutant exhibits increased Km and strongly decreased kcat values compare to the wild type enzyme); Mycobacterium tuberculosis [Wheatley 2012]
- E371S (the mutant shows no detectable activity); Mycobacterium tuberculosis [Wheatley 2012]
- H413S (the mutant exhibits increased Km and strongly decreased kcat values compare to the wild type enzyme); Mycobacterium tuberculosis [Wheatley 2012]
- W399S (the mutant exhibits increased Km and strongly decreased kcat values compare to the wild type enzyme); Mycobacterium tuberculosis [Wheatley 2012]

Subunits:
- x * 71506, calculated from amino acid sequence; Mycobacterium tuberculosis [Mikusova 2006]
- x * 73500, His-tagged enzyme, estimated from SDS-PAGE; Mycobacterium tuberculosis [Rose 2008]
- homotetramer (x-ray crystallography); Mycobacterium tuberculosis [Wheatley 2012]

Molecular weight:
- 71506 Da (x * 71506, calculated from amino acid sequence); Mycobacterium tuberculosis [Mikusova 2006]
- 73500 Da (x * 73500, His-tagged enzyme, estimated from SDS-PAGE); Mycobacterium tuberculosis [Rose 2008]

Storage:
- -80°C, purified enzyme with 20% (v/v) glycerol, four months, no significant loss of activity; Mycobacterium tuberculosis [Rose 2008]
- 4°C, purified enzyme with 20% (v/v) glycerol, 2 weeks, no significant loss of activity; Mycobacterium tuberculosis [Rose 2008]

Crystal structure:
- hanging drop vapor diffusion method, free enzyme is crystallized using 5-7% (w/v) PEG 4000, 100 mM sodium cacodylate, pH 6.5, 100 mM sodium acetate. UDP-bound enzyme is crystallized using 6-7% (w/v) PEG 4000, 100 mM sodium acetate, 10% (v/v) glycerol, 5 mM TCEP, at 22°C; Mycobacterium tuberculosis [Wheatley 2012]

Cloning:
- expressed in Escherichia coli BL21(DE3) cells; Mycolicibacterium smegmatis [Belanova 2008]
- expressed in Escherichia coli C41(DE3) cells; Mycobacterium tuberculosis [Wheatley 2012]
- expressed in Escherichia coli Rosetta (DE3) Quarters cells; Mycobacterium tuberculosis [Rose 2008]
- expressed in Escherichia coli Tuner (DE3) cells; Mycobacterium tuberculosis [May 2009]
- expression in Escherichia coli; Leishmania major [Ati 2018]

Purification:
- HisTrap column chromatography, gel filtration; Mycobacterium tuberculosis [May 2009]
- Ni2+-NTA agarose column chromatography and Sephacryl S-100 gel filtration; Mycobacterium tuberculosis [Rose 2008]
- nickel-Sepharose column chromatography and Sephacryl S-200 gel filtration; Mycobacterium tuberculosis [Wheatley 2012]

Names used:
- galactofuranosyl transferase 2; Mycolicibacterium smegmatis [Belanova 2008]
- galactofuranosyltransferase; Mycobacterium tuberculosis [Rose 2008, Brown 2012, Wheatley 2012, May 2009]
- galactosyl transferase; Mycobacterium tuberculosis [Mikusova 2006]
- GalTr; Mycobacterium tuberculosis [Mikusova 2006]
- GlfT; Mycobacterium tuberculosis [Mikusova 2006]
- GlfT2; Mycobacterium tuberculosis, Mycolicibacterium smegmatis [May 2012, Rose 2008, Szczepina 2009, Brown 2012, Belanova 2008, Wheatley 2012, Poulin 2012, May 2009, Dumitrescu 2014, Yamatsugu 2016]
- LmjF.25.0010 (gen name); Leishmania major [Ati 2018]
- LMJF_25_0010; Leishmania major [Ati 2018]
- LPG1; Leishmania major [Ati 2018]
- LPG1G; Leishmania major [Ati 2018]
- LPG1G2; Leishmania major [Ati 2018]
- LPG1L; Leishmania major [Ati 2018]
- Rv3808c; Mycobacterium tuberculosis, Mycolicibacterium smegmatis [May 2012, Mikusova 2006, Belanova 2008, Wheatley 2012, May 2009]

References:
[May 2012] May, J.F.; Levengood, M.R.; Splain, R.A.; Brown, C.D.; Kiessling, L.L. A processive carbohydrate polymerase that mediates bifunctional catalysis using a single active site (2012), Biochemistry, 51, 1148-1159.
[Rose 2008] Rose, N.L.; Zheng, R.B.; Pearcey, J.; Zhou, R.; Completo, G.C.; Lowary, T.L. Development of a coupled spectrophotometric assay for GlfT2, a bifunctional mycobacterial galactofuranosyltransferase (2008), Carbohydr. Res., 343, 2130-2139.
[Szczepina 2009] Szczepina, M.G.; Zheng, R.B.; Completo, G.C.; Lowary, T.L.; Pinto, B.M. STD-NMR studies suggest that two acceptor substrates for GlfT2, a bifunctional galactofuranosyltransferase required for the biosynthesis of Mycobacterium tuberculosis arabinogalactan, compete for the same binding site (2009), ChemBioChem, 10, 2052-2059.
[Brown 2012] Brown, C.D.; Rusek, M.S.; Kiessling, L.L. Fluorosugar chain termination agents as probes of the sequence specificity of a carbohydrate polymerase (2012), J. Am. Chem. Soc., 134, 6552-6555.
[Mikusova 2006] Mikusova, K.; Belanova, M.; Kordulakova, J.; Honda, K.; McNeil, M.; Mahapatra, S.; Crick, D.; Brennan, P. Identification of a novel galactosyl transferase involved in biosynthesis of the mycobacterial cell wall (2006), J. Bacteriol., 188, 6592-6598.
[Belanova 2008] Belanova, M.; Dianiskova, P.; Brennan, P.J.; Completo, G.C.; Rose, N.L.; Lowary, T.L.; Mikusova, K. Galactosyl transferases in mycobacterial cell wall synthesis (2008), J. Bacteriol., 190, 1141-1145.
[Wheatley 2012] Wheatley, R.W.; Zheng, R.B.; Richards, M.R.; Lowary, T.L.; Ng, K.K. Tetrameric structure of the GlfT2 galactofuranosyltransferase reveals a scaffold for the assembly of mycobacterial arabinogalactan (2012), J. Biol. Chem., 287, 28132-28143.
[Poulin 2012] Poulin, M.B.; Zhou, R.; Lowary, T.L. Synthetic UDP-galactofuranose analogs reveal critical enzyme-substrate interactions in GlfT2-catalyzed mycobacterial galactan assembly (2012), Org. Biomol. Chem., 10, 4074-4087.
[May 2009] May, J.F.; Splain, R.A.; Brotschi, C.; Kiessling, L.L. A tethering mechanism for length control in a processive carbohydrate polymerization (2009), Proc. Natl. Acad. Sci. USA, 106, 11851-11856.
[Dumitrescu 2014] Dumitrescu, L.; Eppe, G.; Tikad, A.; Pan, W.; El Bkassiny, S.; Gurcha, S.; Arda, A.; Jimenez-Barbero, J.; Besra, G.; Vincent, S. Selectfluor and NFSI exo-glycal fluorination strategies applied to the enhancement of the binding affinity of galactofuranosyltransferase GlfT2 inhibitors (2014), Chemistry, 20, 15208-15215.
[Yamatsugu 2016] Yamatsugu, K.; Splain, R.A.; Kiessling, L.L. Fidelity and promiscuity of a mycobacterial glycosyltransferase (2016), J. Am. Chem. Soc., 138, 9205-9211 .
[Ati 2018] Ati, J.; Colas, C.; Lafite, P.; Sweeney, R.P.; Zheng, R.B.; Lowary, T.L.; Daniellou, R. The LPG1x family from Leishmania major is constituted of rare eukaryotic galactofuranosyltransferases with unprecedented catalytic properties (2018), Sci. Rep., 8, 17566 .